JWS Online model nyabadza3-user-3


nyabadza3

Modelling HIV/AIDS in the presence of an HIV testing and screening campaign.

  • F Nyabadza
  • Z Mukandavire
J. Theor. Biol. 2011; 280 (1): 167-179
Abstract
Preventing and managing the HIV/AIDS epidemic in South Africa will dominate the next decade and beyond. Reduction of new HIV infections by implementing a comprehensive national HIV prevention programme at a sufficient scale to have real impact remains a priority. In this paper, a deterministic HIV/AIDS model that incorporates condom use, screening through HIV counseling and testing (HCT), regular testing and treatment as control strategies is proposed with the objective of quantifying the effectiveness of HCT in preventing new infections and predicting the long-term dynamics of the epidemic. It is found that a backward bifurcation occurs if the rate of screening is below a certain threshold, suggesting that the classical requirement for the basic reproduction number to be below unity though necessary, is not sufficient for disease control in this case. The global stabilities of the equilibria under certain conditions are determined in terms of the model reproduction number R(0). Numerical simulations are performed and the model is fitted to data on HIV prevalence in South Africa. The effects of changes in some key epidemiological parameters are investigated. Projections are made to predict the long-term dynamics of the disease. The epidemiological implications of such projections on public health planning and management are discussed.

Compartments (id, dimensions, size)
default 0.0 1.0
Species (id, initial quantity, compartment)
An Unscreened AIDS 20000.0 default
As Screened AIDS 0.0 default
EXT EXT 1.0 default
Ins Unscreened HIV infected 145000.0 default
Is Screened HIV infected 0.0 default
It Treated HIV infected 0.0 default
Sn Unscreened susceptible 18373000.0 default
Ss Screened susceptible 0.0 default

Reactions (id, equation, then rate law)
v_1 EXT = Sn

Pi_n
v_10 v_10 Ins = An

Rho_1 * Ins
v_11 Ss = Is

p * (1 - Psi) * Lambda * Ss
v_12 Is = EXT

Mu * Is
v_13 Is = It

Sigma * Is
v_14 Is = As

Rho_2 * Is
v_15 It = EXT

Mu * It
v_16 It = As

Rho_3 * It
v_17 An = EXT

Mu * An
v_18 An = EXT

Delta_1 * An
v_19 As = EXT

Mu * As
v_2 Sn = Ins

Lambda * Sn
v_20 As = EXT

Delta_2 * As
v_3 Sn = EXT

Mu * Sn
v_4 Sn = Ss

k * Sn
v_5 EXT = Ss

Pi_s
v_6 Ss = Ins

q * (1 - Psi) * Lambda * Ss
v_7 Ss = EXT

Mu * Ss
v_8 Ins = EXT

Mu * Ins
v_9 Ins = Is

k * Ins

Global parameters

Id Value
Beta 0.4584
Delta_1 0.293
Delta_2 0.3379
Eta_1 0.7203
Eta_2 1.3785
Lambda 0.0
Mu 0.032
Phi_1 0.1
Phi_2 0.000073471
Pi_n 920540.0
Pi_s 750000.0
Psi 0.2915
Rho_1 0.2372
Rho_2 0.1828
Rho_3 0.13
Sigma 0.0655
Theta 0.1605
c 1.5892
k 0.0388
m 45.1202
p 0.1
people_with_HIV 0.0
q 0.9

Local parameters

Id Value Reaction

Assignment rules

Lambda = c * (1.0 - Theta) * Beta * exp(-m * (Delta_1 * An + Delta_2 * As) / (Sn + Ss + Ins + Is + It + An + As)) * ((Ins + Eta_1 * (Is + Phi_1 * It) + Eta_2 * (An + Phi_2 * As)) / (Sn + Ss + Ins + Is + It + An + As))
people_with_HIV = Ins + Is + It

Rate rules

Algebraic rules

Trigger Assignments